Glycan: UDP-D-galacturonate
KEGG glycan G11110
Also called: UDP-D-galacturonic acid; (UDP-GalA)1

Properties:
  Composition: (UDP-GalA)1

Reactions:
  Pectic acid(n) + UDP-D-galacturonate <=> Pectic acid(n+1) + UDP (R06072, EC 2.4.1.43)
  n UDP-D-galacturonate <=> n UDP + Pectin (R06278, EC 2.4.1.43)

Comment:
  Same as: C00617
